Regulon: rocR regulon
Species: Bacillus subtilis 168
Database: CoryneRegNet 7
Regulator gene: BSU_40350, transcriptional regulator (NtrC/NifA family)

Targets (4):
Operon starting at BSU_40340
  - rocD (BSU_40340), ornithine aminotransferase: site TATGCAAAAGAATTTTGCACT and ATATCAGAATGTTTTTGCACC, experimental (DBTBS), PMID 7540694
- rocG (BSU_37790), glutamate dehydrogenase: site CCTCCGCAAAATAATTTTGCATTT and AAAACGCAAAATAAATTTGCGTTCAAGAT, experimental (DBTBS), PMID 10468601, 12634342
- rocR (BSU_40350), transcriptional regulator (NtrC/NifA family): site AGTGCAAAATTCTTTTGCATA, experimental (DBTBS), PMID 7540694
Operon starting at BSU_37780
  - rocA (BSU_37780), delta-1-pyrroline-5 carboxylate dehydrogenase: site CCTCCGCAAAATAATTTTGCATTT and AAAACGCAAAATAAATTTGCGTTCAAGAT, experimental (DBTBS), PMID 12634342, 8113162
